an N-arachidonoyl-1-lysophosphatidylethanolamine (cpd45262) in ModelSEED biochemistry

formula C26H42NO8PR, charge -1; SMILES *C(=O)O[C@H](CO)COP(=O)([O-])OCCNC(=O)CCC/C=C\C/C=C\C/C=C\C/C=C\CCCCC

MetaCyc N-Arachidonoyl-1-lyso-PE

Formed in:
- H2O + an N-arachidonoyl-phosphatidylethanolamine <=> Fatty-Acids + an N-arachidonoyl-1-lysophosphatidylethanolamine (rxn59844)
Consumed in:
- H2O + an N-arachidonoyl-1-lysophosphatidylethanolamine <=> Fatty-Acids + N-(5Z,8Z,11Z,14Z-eicosatetraenoyl)-sn-glycero-3-phosphoethanolamine (rxn60614)